Organic solute transporter subunit beta (gene SLC51B, UniProt Q86UW2, HMDBP12682); also called OST-beta, Solute carrier family 51 subunit beta

Organism: Homo sapiens
Specific function: Essential component of the Ost-alpha/Ost-beta complex, a heterodimer that acts as the intestinal basolateral transporter responsible for bile acid export from enterocytes into portal blood. Efficiently transports the major species of bile acids. Modulates SLC51A glycosylation, membrane trafficking and stability activities.
Domains: OSTbeta (PF15048)

Pathways
Bile secretion (map04976)

Associated metabolites
Bile acid

Gene Ontology
Biological process: bile acid and bile salt transport; regulation of protein stability; bile acid secretion; positive regulation of protein exit from endoplasmic reticulum; positive regulation of protein glycosylation; positive regulation of protein targeting to membrane
Cellular component: integral to membrane; plasma membrane; basolateral plasma membrane; protein-containing complex
Molecular function: protein heterodimerization activity; bile acid transmembrane transporter activity

References
PMID 15489334, PMID 16317684, PMID 12719432, PMID 16269519, PMID 16251721